Solute carrier family 2, facilitated glucose transporter member 2 (General alpha-glucoside permease, MAL11, UniProt P53048)

Organism: Saccharomyces cerevisiae S288C

Function:
High-affinity uptake of alpha-glucosides such as maltose, turanose, isomaltose, alpha-methylglucoside, maltotriose, palatinose, trehalose, melezitose and glucose. Acts with the concomitant transport of protons into the cell (symport system).

Transport:
D-Glucose: Liver, Hepatocyte, Cytosol => Blood Vessel; transporter in Liver, Hepatocyte, Cell Membrane